Pathway figure: Carbapenem-resistant Enterobacterales colonisation in a tertiary PICU, Cape Town, South Africa
Paper: Carbapenem-resistant Enterobacterales colonisation in a tertiary PICU, Cape Town, South Africa. Elri du Plooy, et al. S Afr J Infect Dis. 2025;40(1). PMC12223996, F1

Caption: Recruitment process and carbapenem-resistant Enterobacterales status pathway
